Nilotinib
KEGG drug group DG00716

Class:
Antineoplastic
DG01918  Tyrosine kinase inhibitor
DG03161  BCR-ABL inhibitor
Metabolizing enzyme substrate
DG02918  CYP2C8 substrate
DG01633  CYP3A/CYP3A4 substrate
DG02913  CYP3A4 substrate
Transporter substrate
DG01665  ABCB1 substrate

Members:
D08953  Nilotinib (USAN/INN)  <US>
D06413  Nilotinib hydrochloride hydrate (JAN)  <JP/US>
D12444  Nilotinib hydrochloride dihydrate (JAN)  <JP/US>
D12854  Nilotinib laurylsulfate (USAN)
D13008  Nilotinib D-tartrate (USAN)  <US>
D13308  Nilotinib butanedisulfonate (USAN)

Comment:
ATC code: L01EA03
